Organism: Hahella chejuensis (strain KCTC 2396)

Sub-pathway: chorismate from D-erythrose 4-phosphate and phosphoenolpyruvate
Step 3 of 7: 3-dehydroquinate dehydratase, gene aroQ (HCH_06004), UniProt Q2S9M0, EC 4.2.1.10
  3-dehydroquinate = 3-dehydroshikimate + H2O [RHEA:21096]
  Evidence for the pathway: by sequence model
Step 4 of 7: Shikimate dehydrogenase (NADP(+)), gene aroE (HCH_00037), UniProt Q2SQW5, EC 1.1.1.25
  shikimate + NADP(+) = 3-dehydroshikimate + NADPH + H(+) [RHEA:17737]
  Evidence for the pathway: by sequence model
Step 5 of 7: Shikimate kinase, gene aroK (HCH_05968), UniProt Q2S9Q5, EC 2.7.1.71
  shikimate + ATP = 3-phosphoshikimate + ADP + H(+) [RHEA:13121]
  Cofactors: Mg(2+)
  Location: Cytoplasm
  Evidence for the pathway: by sequence model
Step 7 of 7: Chorismate synthase, gene aroC (HCH_02421), UniProt Q2SJE4, EC 4.2.3.5
  5-O-(1-carboxyvinyl)-3-phosphoshikimate = chorismate + phosphate [RHEA:21020]
  Cofactors: FMNH2
  Function: Catalyzes the anti-1,4-elimination of the C-3 phosphate and the C-6 proR hydrogen from 5-enolpyruvylshikimate-3-phosphate (EPSP) to yield chorismate, which is the branch point compound that serves as the starting substrate for the three terminal pathways of aromatic amino acid biosynthesis. This reaction introduces a second double bond into the aromatic ring system.
  Evidence for the pathway: by sequence model

Pathway: chorismate biosynthesis (metabolic intermediate biosynthesis) in Hahella chejuensis (strain KCTC 2396).
